Mir365-1 (MGI:MGI:3619371)
GO-CAM causal activity model. Organism: Mus musculus.

Annotated activities:
- Mir365-1 acts causally upstream of or within response to oxygen levels [direct assay: PMID 18723672]
- Mir365-1 acts causally upstream of or within cellular response to amino acid stimulus (occurs in liver) [direct assay: PMID 20548288]
- Mir365-1 acts causally upstream of or within cellular response to leukemia inhibitory factor [expression pattern: PMID 20439489]